CLPX: innate immunity interactions
Curated in InnateDB. Organism: Homo sapiens.

Ubiquitination reaction involving CLPX and UBB (ubiquitination reaction). ubiquitinase assay, T cell, T-lymphocyte cell line, PMID 24816145